Caption: A cluster containing genes associated with distinct diseases is shown on the left part of the figure. There are three main disease groups, Atopic Dermatitis (an autoimmune skin disease), Diabetes Mellitus Type I (an early onset, insulin-dependent, autoimmune disease), and Inflammatory Bowel Diseases (including Crohn Disease and Ulcerative Colitis). Diseases are coloured according to their disease class (see ). The most significantly enriched Jak-STAT signaling pathway is displayed with some nodes from the cluster colored in red (right part).
Paper: Gene-Disease Network Analysis Reveals Functional Modules in Mendelian, Complex and Environmental Diseases. Anna Bauer-Mehren, et al. PLoS One. 2011;6(6):e20284. PMC3114846, F6
Pathway figure: Gene-Disease Network Analysis Reveals Functional Modules in Mendelian, Complex and Environmental Diseases
